Reaction: 3alpha-hydroxy-3,5-dihydromonacolin L acid hydro-lyase
KEGG reaction R10792

## Equation
3alpha-Hydroxy-3,5-dihydromonacolin L acid <=> Monacolin L acid + H2O

## Compounds
  H2O (C00001, H2O)
  3alpha-Hydroxy-3,5-dihydromonacolin L acid (C20852, C19H32O5)
  Monacolin L acid (C20853, C19H30O4)

## Substrate-product pairs
  3alpha-Hydroxy-3,5-dihydromonacolin L acid / Monacolin L acid (RC03281)

## Pathways
  Biosynthesis of various other secondary metabolites (map00997)
  Metabolic pathways (map01100)
  Biosynthesis of secondary metabolites (map01110)

## Modules
  Lovastatin biosynthesis, malonyl-CoA => lovastatin acid (M00893)

## Enzymes
  dihydromonacolin L hydroxylase (EC 1.14.14.124)

## Orthologs
  dihydromonacolin L/monacolin L hydroxylase (LOVA, CYP68R1, K20980)

## Comment
  spontaneous
  the second step of two-step reaction (see R10793, R10791+R10792)

## Cross-references
  RHEA: 24335
